Reaction: NADH (MNXM10) + H(+) (MNXM1) + O2 (MNXM735438) + 4alpha-hydroxymethylzymosterol (MNXM741158) = 4alpha-formylzymosterol (MNXM739479) + NAD(+) (MNXM8) + 2 H2O (WATER)
Mass and charge balanced.

The same reaction in each source database:
- ModelSEED: NADH + O2 + H+ + 4alpha-hydroxymethyl-5alpha-cholesta-8,24-dien-3beta-ol = 2 H2O + NAD + 4alpha-formyl-5alpha-cholesta-8,24-dien-3beta-ol

Names: RXN66-316.c.metaexp.NAD_NADH; RXN66-316.e.metaexp.NAD_NADH; RXN66-316.r.metaexp.NAD_NADH
EC numbers: 1.14.13.72 (Transferred entry: 1.14.18.9)
Source identifiers: ModelSEED rxn37527, ModelSEED rxn37529, ModelSEED rxn37531
MetaNetX MNXR182382
